L-isoleucine biosynthesis in Buchnera aphidicola subsp. Acyrthosiphon pisum (strain 5A)

Class: Amino-acid biosynthesis

Sub-pathway: L-isoleucine from 2-oxobutanoate
Step 2 of 4: Ketol-acid reductoisomerase (NADP(+)), gene ilvC (BUAP5A_591), UniProt B8D8F7, EC 1.1.1.86
  (2R)-2,3-dihydroxy-3-methylbutanoate + NADP(+) = (2S)-2-acetolactate + NADPH + H(+) [RHEA:22068]
  (2R,3R)-2,3-dihydroxy-3-methylpentanoate + NADP(+) = (S)-2-ethyl-2-hydroxy-3-oxobutanoate + NADPH + H(+) [RHEA:13493]
  Cofactors: Mg(2+)
  Evidence for the pathway: by sequence model
Step 3 of 4: Dihydroxy-acid dehydratase, gene ilvD (BUAP5A_592), UniProt B8D8F8, EC 4.2.1.9
  (2R)-2,3-dihydroxy-3-methylbutanoate => 3-methyl-2-oxobutanoate + H2O [RHEA:24809]
  (2R,3R)-2,3-dihydroxy-3-methylpentanoate => (S)-3-methyl-2-oxopentanoate + H2O [RHEA:27694]
  Cofactors: [2Fe-2S] cluster, Mg(2+)
  Evidence for the pathway: by sequence model
